Relations of Homo sapiens Nicotinic acid in Recon X, through Pathway Commons
The pairs below are inferred automatically from reactions and complexes. Any citations are for those, not for the pair itself.

Nicotinic acid is produced from nicotinate D-ribonucleotide(2-) [PMID 17604275].
Nicotinic acid is used to produce D-ribosylnicotinate; nicotinate D-ribonucleotide(2-) [PMID 17604275].
Nicotinic acid reacts with 5-O-phosphonato-alpha-D-ribofuranosyl diphosphate(5-) [PMID 17604275]; alpha-D-ribose 1-phosphate(2-).